Pathway: N-acetylneuraminate degradation
Organism: Mediterraneibacter gnavus (strain ATCC 29149 / DSM 114966 / JCM 6515 / VPI C7-9) (Ruminococcus gnavus)

Class: Amino-sugar metabolism

Sub-pathway: D-fructose 6-phosphate from N-acetylneuraminate
Step 1 of 5: N-acetylneuraminate lyase, gene nanA, UniProt A7B555, EC 4.1.3.3
  aceneuramate = aldehydo-N-acetyl-D-mannosamine + pyruvate [RHEA:23296] PMID:31636419
  Location: Cytoplasm
  Evidence for the pathway: by sequence model
